RhgR regulon
Bacillus licheniformis DSM 13, RegPrecise 3

Biological process: Rhamnogalacturonides utilization
Regulator family: AraC
Regulator locus tag: BLi01372
Regulog: RhgR - Bacillales
Regulator type: Transcription factor
Regulation mode: activator
Size: 15 genes in 1 operons
Method: comparative genomics reconstruction; positions are relative to the first gene's start codon

Regulated operons:
Operon rhiL-rhiF-rhiG-rhiN1-rhgR-yesT-yesU-yesV-yesW-BLi01377-yesT-yesX-yghZ-yesY-yesZ
  Site: CTCTGTTTTTT-(10)-CTCTGTTTTTT at -97 (score 10.8)
  rhiL (BLi01368): Putatuve rhamnogalacturonides ABC transporter, substrate-binding protein
  rhiF (BLi01369): Putatuve rhamnogalacturonides ABC transporter, permease component 1
  rhiG (BLi01370): Putatuve rhamnogalacturonides ABC transporter, permease component 2
  rhiN1 (BLi01371): Rhamnogalacturonyl hydrolase (EC 3.2.1.172)
  rhgR (BLi01372): Transcriptional regulator of rhamnogalacturonan utilization, AraC family
  yesT (BLi01373): Rhamnogalacturonan acetylesterase
  yesU (BLi01374): Hypothetical protein
  yesV (BLi01375): Putative integral inner membrane component
  yesW (BLi01376): Predicted rhamnogalacturonan lyase in rhamnose utilization cluster
  BLi01377: Hypothetical protein
  yesT (BLi01378): Rhamnogalacturonan acetylesterase
  yesX (BLi01379): Predicted rhamnogalacturonan lyase in rhamnose utilization cluster
  yghZ (BLi01380): Putative ion-channel protein
  yesY (BLi01381): Possible rhamnogalacturan acetylesterase
  yesZ (BLi01382): Beta-galactosidase (EC 3.2.1.23)
